Reaction: a DNA containing deoxycytosine (MNXM147977) + H2O (WATER) = cleaved DNA (MNXM16741)
Not balanced or not checked.

The same reaction in each source database:
- MetaCyc: a DNA containing deoxycytosine + H2O => cleaved DNA

Names: T4 deoxyribonuclease II
EC numbers: 3.1.21.8 (T4 deoxyribonuclease II)
Source identifiers: MetaCyc RXN-15316
MetaNetX MNXR119274
